# Dolasetron mesylate (USP)
KEGG drug D00725
Also called: Anzemet (TN)

## Properties
* Formula: C19H20N2O3. CH4SO3
* Exact mass: 420.1355
* Mol weight: 420.48

## Efficacy
* Anti-emetic, Antimigraine, Serotonin 5-HT3 receptor antagonist

## Pathways of the targets
* Serotonergic synapse (hsa04726)

## Metabolism
* Enzyme: CYP2D6, CYP3A

## Class
* Gastrointestinal agent
* DG01489  5-HT3-receptor antagonist
* DG01762  Antiemetic
* Metabolizing enzyme substrate
* DG01644  CYP2D6 substrate
* DG01633  CYP3A/CYP3A4 substrate

## Classification
* Anatomical Therapeutic Chemical (ATC) classification > A ALIMENTARY TRACT AND METABOLISM > A04 ANTIEMETICS AND ANTINAUSEANTS > A04A ANTIEMETICS AND ANTINAUSEANTS > A04AA Serotonin (5HT3) antagonists > A04AA04 Dolasetron
* USP drug classification > Antiemetics > Emetogenic Therapy Adjuncts > Dolasetron
* Drug groups > Gastrointestinal agent > DG01489  5-HT3-receptor antagonist > DG00063  Dolasetron
* Drug groups > Gastrointestinal agent > DG01762  Antiemetic > DG00063  Dolasetron
* Drug groups > Metabolizing enzyme substrate > DG01644  CYP2D6 substrate > DG00063  Dolasetron
* Drug groups > Metabolizing enzyme substrate > DG01633  CYP3A/CYP3A4 substrate > DG00063  Dolasetron
* Target-based classification of drugs > Ion channels > Ligand-gated ion channels > Serotonin > HTR3
* Drug metabolizing enzymes and transporters [br08309.html] > Drug metabolizing enzymes

## Comment
* Prevention of nausea and vomiting associated with moderately emetogenic cancer chemotherapy
* ATC code: A04AA04
* Chemical structure group: DG00063

## Cross-references
* CAS: 115956-13-3
* PubChem: 7847790
* ChEBI: 4683
* LigandBox: D00725
